KDELR1: pathway-derived functional interactions
Reactome functional interaction network. Organism: Homo sapiens.

KDELR1 acts on [activation, same complex, shared input] COPA.
KDELR1 acts on [activation] CLTA, CLTB.
KDELR1 acts on and is inhibited (-) by [activation, inhibition] ARF1, GGA3.
KDELR1 is functionally linked, without direction, to [same complex, shared input] ACTR10, ACTR1A, ANK1, ANK2, ANK3, ARCN1, ARF4, ARFGAP2, ARFGAP3, BET1, BET1L, BNIP1, CAPZA1, CAPZA2, CAPZA3, CAPZB, CENPE, COG1, COG2, COG3, COG4, COG5, COG6, COG7, COG8, COPB1, COPB2, COPE, COPG1, COPG2, COPZ1, COPZ2, DCTN1, DCTN2, DCTN3, DCTN4, DCTN5, DCTN6, DYNC1H1, DYNC1I1, DYNC1I2, DYNC1LI1, DYNC1LI2, DYNLL1, DYNLL2, GBF1, GOLGA2, GOLGB1, GORASP1, GOSR1, GOSR2, KIF11, KIF15, KIF18A, KIF22, KIF23, KIF26A, KIF2A, KIF2B, KIF2C, KIF3A, KIF3B, KIF3C, KIF4A, KIF4B, KIF5A, KIFAP3, KLC1, KLC2, NBAS, RAB1B, RACGAP1, RINT1, SEC22B, SPTA1, SPTAN1, SPTB, SPTBN1, SPTBN2, SPTBN4, SPTBN5, STX18, STX5, TMED10, TMED2, TMED3, TMED7, TMED9, TMEM115, USE1, USO1, YKT6, ZW10.
KDELR1 is functionally linked, without direction, to [same reaction] ASAP1.
KDELR1 is inhibited by (-) [inhibition, same complex, shared input] ARFGAP1.